# RAP1B
Organism: Homo sapiens
Identifier: P61224
Protein name: Ras-related protein Rap-1b

Regulation collected from pathway and interaction resources:
- PRKACA (cAMP-dependent protein kinase catalytic subunit alpha) activates RAP1B [HPRD, PhosphoPoint, PhosphoSite, SIGNOR, Wang, iPTMnet, phosphoELM; PMID 12089143, 1551424, 90343822, 27760305, 8463283, 19651783]
- PRKG1 (cGMP-dependent protein kinase 1) acts on RAP1B [BEL-Large-Corpus, HPRD, PhosphoPoint, PhosphoSite, iPTMnet, phosphoELM; PMID 12089143, 1551424, 90343822, 19651783, 29618512, 15212693]
- RAP1GAP (Rap1 GTPase-activating protein 1) activates RAP1B [HINT, Lit-BM-17, SPIKE, SignaLink3; PMID 18309292, 15141215, 23331499]
- MAP3K14 (Mitogen-activated protein kinase kinase kinase 14) acts on RAP1B [PhosphoPoint, SPIKE; PMID 14743216, 17145710]
- RAPGEF3 (Rap guanine nucleotide exchange factor 3) activates RAP1B [SIGNOR, SPIKE, Wang; PMID 10777494, 18692051]
- DEF6 (Differentially expressed in FDCP 6 homolog) activates RAP1B [SIGNOR; PMID 26483383]
- RAP1GDS1 (Rap1 GTPase-GDP dissociation stimulator 1) activates RAP1B [SIGNOR; PMID 21242305]
- RAPGEF1 (Rap guanine nucleotide exchange factor 1) activates RAP1B [HPRD, Wang; PMID 8524240]
- RAPGEF4 (Rap guanine nucleotide exchange factor 4) activates RAP1B [SIGNOR, Wang; PMID 10777494]
- RASGRP2 (RAS guanyl-releasing protein 2) activates RAP1B [HINT, Wang; PMID 28952923]
- Signalling regulators without a cited paper, each activates RAP1B: BCAR1, BDNF, CBL, CRK, CRKL, FRS2, FRS3, GAB2, ITGAM, ITGB2, KIDINS220, NTRK2, PRKACB, PRKACG, PTK2, PTPN11, PXN [Wang]; PRKX [HPRD, PhosphoSite, Wang, phosphoELM]
- Signalling regulators without a cited paper, each acts on RAP1B: PRKY [HPRD, PhosphoSite, phosphoELM]
- Signalling regulators without a cited paper, each inhibits RAP1B: SIPA1 [Wang]
- FOXP3 (Forkhead box protein P3) regulates transcription of RAP1B [HTRIdb; PMID 20554955]
- hsa-miR-28-5p targets the mRNA of RAP1B [miRTarBase; PMID 24843176, 27729617]
- hsa-miR-100 targets the mRNA of RAP1B [miRTarBase; PMID 24626817]
- hsa-miR-101-3p targets the mRNA of RAP1B [miRTarBase; PMID 24697700]
- hsa-miR-139 targets the mRNA of RAP1B [miRTarBase; PMID 24942287]
- hsa-miR-181a-5p targets the mRNA of RAP1B [miRTarBase; PMID 24573637]
- hsa-miR-181b-5p targets the mRNA of RAP1B [miRTarBase; PMID 24573637]
- hsa-miR-181c targets the mRNA of RAP1B [miRTarBase; PMID 24573637]
- hsa-miR-181d-5p targets the mRNA of RAP1B [miRTarBase; PMID 24573637]
- hsa-miR-19a targets the mRNA of RAP1B [miRTarBase; PMID 35352515]
- hsa-miR-19b-3p targets the mRNA of RAP1B [miRTarBase; PMID 35352515]
- hsa-miR-213;hsa-miR-181a* targets the mRNA of RAP1B [miRTarBase; PMID 31738148]
- hsa-miR-518b targets the mRNA of RAP1B [miRTarBase, ncRDeathDB; PMID 22958893]
- hsa-miR-612 targets the mRNA of RAP1B [miRTarBase; PMID 32046427]
- Phosphorylation at Ser179 by PRKG1 [BEL-Large-Corpus, HPRD, KEA, PhosphoSite, phosphoELM; PMID 12089143, 1551424, 90343822, 15212693]; PRKACA [HPRD, KEA, PhosphoSite, SIGNOR, phosphoELM; PMID 12089143, 1551424, 90343822, 19651783]; PRKX [HPRD, PhosphoSite, phosphoELM]; PRKY [HPRD, PhosphoSite, phosphoELM]
- Phosphorylation at Ser180 by PRKACA [PhosphoSite]
- Binding partners, no direction known: RALGDS [HINT, HuRI, Lit-BM-17; PMID 22705156, 21988832]; RASSF5 [HPRD, SPIKE, Wang; PMID 9488663, 16713569]; RGL2 [HINT, HPRD, InnateDB, Lit-BM-17, SPIKE; PMID 8939933, 21988832, 16189514]; SMURF2 [HPRD, SPIKE; PMID 17318188]; UBC [DOMINO, SPIKE; PMID 17318188]

Intercellular roles and location: intracellular, plasma membrane
NetPath pathways: Corticotropin-releasing hormone (CRH); Thyroid-stimulating hormone (TSH)
SignaLink pathways: Receptor tyrosine kinase